Blood clotting cascade
Organism: Bos taurus. WikiPathways WP3251.
This pathway was inferred from Homo sapiens pathway WP272 with a 81.0% conversion rate.
Classified as: coagulation cascade pathway

Coagulation is a complex process by which blood forms clots. It is an important part of hemostasis (the cessation of blood loss from a damaged vessel), wherein a damaged blood vessel wall is covered by a platelet and fibrin-containing clot to stop bleeding and begin repair of the damaged vessel. Disorders of coagulation can lead to an increased risk of bleeding (hemorrhage) or clotting (thrombosis).

Source: Wikipedia

How the pathway is wired:
- (F12, KLKB1, Zinc, KLK1) leads to Factor XIIa
- VWF leads to (F8A1, F8)
- (F8A1, F8) leads to Factor VIIIa
- F11 leads to Factor XIa (promoted by Factor XIIa)
- F5 leads to Factor Va
- Factor Va leads to Prothrombinase Complex
- F8 inhibits Factor VIIIa (dashed line)
- F9 leads to Factor IXa (promoted by Factor XIa)
- Tissue Injury leads to Tissue Factor
- F13B leads to Factor XIIIa
- Factor XIIIa leads to Fibrin Polymer
- Fibrin Polymer leads to Fibrin
- Fibrin leads to Fibrin Split Products (promoted by Plasmin)
- F7 leads to Factor VIIa (promoted by Tissue Factor)
- F2 leads to F2 (promoted by Prothrombinase Complex)
- F10 leads to F10 (promoted by Factor VIIIa, Factor VIIa, Factor IXa)
- F10 leads to Prothrombinase Complex
- (FGG, FGB, FGA) leads to Fibrin Monomer (promoted by F2)
- Fibrin Monomer leads to Fibrin Polymer
- PLAU leads to PLG
- PLG leads to Plasmin
- SERPINF2 leads to Plasmin
- Env leads to +
- (SERPINB2, SERPINE1) leads to PLAT
- PLAT leads to PLG

Members (22): F10, F2, F12, KLKB1, FGG, PLG, F9, F8A1, PLAU, FGB, KLK1, VWF, F5, F13B, F11, SERPINF2, PLAT, SERPINB2, SERPINE1, F8, F7, FGA

Compounds: Fibrin (CAS 9001-31-4), Zinc (HMDB0015532)

Diagram labels: Env/PrM; Intrinsic Pathway; Extrinsic Pathway; Thrombolysis
References:
- Luchtman-Jones L et al. (1995) The current status of coagulation. Ann Med. PMID 7741998